MNXR149577: dTDP-4-dehydro-6-deoxy-alpha-D-glucose 3-epimerase

Reaction: dTDP-4-dehydro-6-deoxy-alpha-D-glucose = dTDP-4-dehydro-6-deoxy-alpha-D-allose
Mass and charge balanced.
Compounds:
- dTDP-4-dehydro-6-deoxy-alpha-D-glucose (MNXM1363974; chebi:57649), C16H22N2O15P2, charge -2, SMILES CC1=CN([C@H]2C[C@H](O)[C@@H](COP(=O)([O-])OP(=O)([O-])O[C@H]3O[C@H](C)C(=O)[C@H](O)[C@H]3O)O2)C(=O)NC1=O
- dTDP-4-dehydro-6-deoxy-alpha-D-allose (MNXM7334; chebi:76253), C16H22N2O15P2, charge -2, SMILES CC1=CN([C@H]2C[C@H](O)[C@@H](COP(=O)([O-])OP(=O)([O-])O[C@H]3O[C@H](C)C(=O)[C@@H](O)[C@H]3O)O2)C(=O)NC1=O
EC numbers: 5.1.3.27 (dTDP-4-dehydro-6-deoxy-D-glucose 3-epimerase)

The same reaction in each source database:
- KEGG R06437 (dTDP-4-dehydro-6-deoxy-alpha-D-glucose 3-epimerase): dTDP-4-oxo-6-deoxy-D-glucose <=> dTDP-4-oxo-6-deoxy-D-allose
- MetaCyc RXN-14707: dTDP-4-dehydro-6-deoxy-alpha-D-glucopyranose => dTDP-4-dehydro-6-deoxy-alpha-D-gulose
- Rhea 36971: dTDP-4-dehydro-6-deoxy-alpha-D-glucose = dTDP-4-dehydro-6-deoxy-alpha-D-allose
- ModelSEED rxn04299 (R06437; dTDP-4-dehydro-6-deoxy-alpha-D-glucose 3-epimerase): dTDP-4-oxo-6-deoxy-D-glucose = dTDP-4-oxo-6-deoxy-D-allose
